Mmrn2 (MGI:MGI:2385618)
Organism: Mus musculus
Type: Gene Ontology causal activity model

Other statements:
- Mmrn2 (located in basement membrane (part of embryo)) [direct assay: PMID 18757743]